Reaction: N,N-dimethyl-4-nitrosoaniline + NADPH = N,N-dimethyl-1,4-phenylenediamine + NADP(+)
Not balanced or not checked.
Compounds:
- N,N-dimethyl-4-nitrosoaniline (MNXM2697; chebi:59990), C8H10N2O, charge 0, SMILES CN(C)C1=CC=C(N=O)C=C1
- NADPH (MNXM738702; chebi:57783), C21H26N7O17P3, charge -4, SMILES NC(=O)C1=CN([C@@H]2O[C@H](COP(=O)([O-])OP(=O)([O-])OC[C@H]3O[C@@H](N4C=NC5=C4N=CN=C5N)[C@H](OP(=O)([O-])[O-])[C@@H]3O)[C@@H](O)[C@H]2O)C=CC1
- N,N-dimethyl-1,4-phenylenediamine (MNXM3664; chebi:15783), C8H12N2, charge 0, SMILES CN(C)C1=CC=C(N)C=C1
- NADP(+) (MNXM5; chebi:58349), C21H25N7O17P3, charge -3, SMILES NC(=O)C1=CC=C[N+]([C@@H]2O[C@H](COP(=O)([O-])OP(=O)([O-])OC[C@H]3O[C@@H](N4C=NC5=C4N=CN=C5N)[C@H](OP(=O)([O-])[O-])[C@@H]3O)[C@@H](O)[C@H]2O)=C1

The same reaction in each source database:
- SABIO-RK: H+ + NADPH + N,N-Dimethyl-4-nitrosoaniline = NADP+ + N,N-Dimethyl-1,4-phenylenediamine
- SABIO-RK: H+ + NADPH + p-Nitroso-N-dimethylaniline = NADP+ + N,N-Dimethyl-1,4-phenylenediamine

Names: alcohol dehydrogenase (NADP(+))
EC numbers: 1.1.1.2 (alcohol dehydrogenase (NADP(+)))
Source identifiers: SABIO-RK 11761, SABIO-RK 11765
MetaNetX MNXR130772
